TMEM120A (transmembrane protein 120A)
Signalling relations curated in SPIKE. Organism: Homo sapiens.

- Interacts with: GOT1 (Y2H) [PMID 16169070]